RHEA:68444: 5-cis-lycopene + O2 = 5-cis-10'-apo-lycopenal + (3E,5E)-6,10-dimethylundeca-3,5,9-trien-2-one

Left side:
- 5-cis-lycopene: CHEBI:177905; formula C40H56, charge 0; SMILES CC(C)=CCC/C(C)=C\C=C\C(C)=C\C=C\C(C)=C\C=C\C=C(C)\C=C\C=C(C)\C=C\C=C(/C)CCC=C(C)C
- O2 [dioxygen]: CHEBI:15379; formula O2, charge 0; SMILES O=O
Right side:
- 5-cis-10'-apo-lycopenal: CHEBI:177906; formula C27H36O, charge 0; SMILES CC(C)=CCC/C(C)=C\C=C\C(C)=C\C=C\C(C)=C\C=C\C=C(C)\C=C\C=O
- (3E,5E)-6,10-dimethylundeca-3,5,9-trien-2-one [pseudoionone]: CHEBI:67207; formula C13H20O, charge 0; SMILES CC(=O)/C=C/C=C(\C)CCC=C(C)C
Reaction SMILES (left to right): CC(C)=CCC/C(C)=C\C=C\C(C)=C\C=C\C(C)=C\C=C\C=C(C)\C=C\C=C(C)\C=C\C=C(/C)CCC=C(C)C.O=O>>[H]C(=O)/C=C/C(C)=C/C=C/C=C(C)/C=C/C=C(C)/C=C/C=C(/C)CCC=C(C)C.CC(=O)/C=C/C=C(\C)CCC=C(C)C
Status: approved, chemically balanced.

Enzymes curated in Swiss-Prot (5 proteins, 5 organisms):
- Mustela putorius furo (European domestic ferret) (Mustela furo): BCO2, Carotenoid-cleaving dioxygenase, mitochondrial (Q6QT07; physiological direction left-to-right; experimental; PMID:16672231)
- Homo sapiens (Human): BCO2, Carotenoid-cleaving dioxygenase, mitochondrial (Q9BYV7; physiological direction left-to-right; by similarity)
- Macaca fascicularis (Crab-eating macaque) (Cynomolgus monkey): BCO2, Carotenoid-cleaving dioxygenase, mitochondrial (Q8HXG8; physiological direction left-to-right; by similarity)
- Mus musculus (Mouse): Bco2, Carotenoid-cleaving dioxygenase, mitochondrial (Q99NF1; physiological direction left-to-right; by similarity)
- Pongo abelii (Sumatran orangutan) (Pongo pygmaeus abelii): BCO2, Carotenoid-cleaving dioxygenase, mitochondrial (Q5RF16; physiological direction left-to-right; by similarity)

Literature: PMID:16672231
